beta-phellandrene synthase (neryl-diphosphate-cyclizing)
KEGG ortholog K18116
Symbol: PHS1
EC: 4.2.3.51
